MNXR149494: reaction in the MetaNetX namespace

Reaction: aphidicolan-16beta-ol = aphidicolin
Not balanced or not checked.
Compounds:
- aphidicolan-16beta-ol (MNXM1364482; chebi:29519), C20H34O, charge 0, SMILES CC1(C)CCC[C@@]2(C)[C@H]1CC[C@H]1C[C@@H]3C[C@@]12CC[C@@]3(C)O
- aphidicolin (MNXM735894; chebi:2766), C20H34O4, charge 0, SMILES C[C@@]1(CO)[C@H](O)CC[C@@]2(C)[C@H]1CC[C@H]1C[C@@H]3C[C@@]12CC[C@]3(O)CO

The same reaction in each source database:
- KEGG R06316: Aphidicolan-16beta-ol <=> Aphidicolin
